glycine biosynthesis I

2 reactions in ModelSEED biochemistry, ordered through shared intermediates.

1. 5,10-Methylenetetrahydrofolate:glycine hydroxymethyltransferase (rxn00692): H2O + Glycine + 5-10-Methylenetetrahydrofolate <=> L-Serine + Tetrahydrofolate. EC 2.1.2.1; dG'0 1.5 +/- 0.2 kcal/mol (openTECR)
2. unnamed reaction (rxn48466): L-Serine + THF-GLU-N <=> H2O + Glycine. EC 2.1.2.1

Classes: Glycine Biosynthesis; Glycine Betaine Degradation; Folate Transformations; Formaldehyde Assimilation; ; Folate Biosynthesis; Purine Nucleotide Degradation; Nucleoside and Nucleotide Degradation; C1 Compound Utilization and Assimilation; Amine and Polyamine Degradation; ; Proteinogenic Amino Acid Biosynthesis; Amino Acid Biosynthesis; Vitamin Biosynthesis; Generation of Precursor Metabolite and Energy; Cofactor, Prosthetic Group, Electron Carrier, and Vitamin Biosynthesis; Degradation/Utilization/Assimilation

Contained in: superpathway of L-serine and glycine biosynthesis I; glycine betaine degradation II (mammalian); folate polyglutamylation; glycine betaine degradation I; photorespiration; formaldehyde assimilation I (serine pathway); N10-formyl-tetrahydrofolate biosynthesis; folate transformations II; folate transformations I; purine nucleobases degradation II (anaerobic)